Pathway figure: Strategy for simultaneous cofermentation of cellobiose and xylose without glucose repression
Paper: Engineered Saccharomyces cerevisiae capable of simultaneous cellobiose and xylose fermentation. Suk-Jin Ha, et al. Proc Natl Acad Sci U S A. 2011 Jan 11;108(2):504-509. PMC3021080, F1

Caption: Strategy for simultaneous cofermentation of cellobiose and xylose without glucose repression. (A) A strain improvement strategy to engineer yeast capable of fermenting two nonmetabolizable sugars (cellobiose and xylose). The cellodextrin assimilation pathway consists of a cellodextrin transporter (cdt-1) and an intracellular β-glucosidase (gh1-1) from the filamentous fungus N. crassa. The modified xylose metabolic pathway utilizes xylose reductase isoenzymes (wild-type XR and a mutant XRR276H), xylitol dehydrogenase (XYL2), and xylulokinase (XKS1) from the xylose-fermenting yeast P. stipitis. (B) Schematic fermentation profile of a sugar mixture containing glucose and xylose by the engineered S. cerevisiae. Glucose fermentation represses xylose fermentation completely so that xylose fermentation begins only after glucose depletion (analogous fermentation result shown in A). (C) Schematic fermentation profile of a sugar mixture containing cellobiose and xylose by the engineered S. cerevisiae. Cellobiose and xylose are simultaneously utilized, as neither carbon source represses consumption of the other (analogous fermentation result shown in B).
